UMP biosynthesis via salvage pathway in Escherichia coli (strain K12)

Class: Pyrimidine metabolism

Sub-pathway: UMP from uridine
Step 1 of 1: Uridine kinase, gene udk (b2066), UniProt P0A8F4, EC 2.7.1.48
  uridine + ATP = UMP + ADP + H(+) [RHEA:16825]
  cytidine + ATP = CMP + ADP + H(+) [RHEA:24674]
  Location: Cytoplasm

Sub-pathway: uracil from uridine (phosphorylase route)
Step 1 of 1: Uridine phosphorylase, gene udp (b3831), UniProt P12758, EC 2.4.2.3
  uridine + phosphate = alpha-D-ribose 1-phosphate + uracil [RHEA:24388] PMID:16751
  Location: Cytoplasm
  Function: Catalyzes the reversible phosphorylytic cleavage of uridine to uracil and ribose-1-phosphate (PubMed:16751). Shows weak activity towards deoxyuridine and thymidine (PubMed:16751). The produced molecules are then utilized as carbon and energy sources or in the rescue of pyrimidine bases for nucleotide synthesis (Probable).

Sub-pathway: UMP from uracil
Step 1 of 1: Uracil phosphoribosyltransferase, gene upp (b2498), UniProt P0A8F0, EC 2.4.2.9
  UMP + diphosphate = 5-phospho-alpha-D-ribose 1-diphosphate + uracil [RHEA:13017] PMID:8856065
  Cofactors: Mg(2+)
  Regulation: Allosterically activated by GTP.
